Relations of Homo sapiens NOP9 in Comparative Toxicogenomics Database, through Pathway Commons

NOP9 is affected by 17beta-estradiol [PMID 31614463]; FR900359 [PMID 37730182]; acrylamide [PMID 32763439]; aristolochic acid A [PMID 33212167]; bisphenol A [PMID 31601247]; cadmium atom [PMID 35301059, 37325564]; copper(II) sulfate [PMID 19549813]; quercetin [PMID 21632981]; ribonucleotide.